Pathway figure: Schematic action model of rutaecarpine which exert caloric restrict acting on cell metabolism at multiple levels and reduce energy-consuming processes in vivo and in vitro
Paper: Rutaecarpine ameliorates hyperlipidemia and hyperglycemia in fat-fed, streptozotocin-treated rats via regulating the IRS-1/PI3K/Akt and AMPK/ACC2 signaling pathways. Xu-qiang Nie, et al. Acta Pharmacol Sin. 2016 Apr;37(4):483-496. PMC4820804, Figure 9

Caption: Schematic action model of rutaecarpine which exert caloric restrict acting on cell metabolism at multiple levels and reduce energy-consuming processes in vivo and in vitro. Both AMPK-ACC2 and IRS-1-PI3K-Akt pathway participate regulatory pathway stimulated by rutaecarpine. The inhibitory effect on broad range of inflammatory cytokines may further suggest the multi-targets of rutaecarpine. The arrows indicate the potential targets of rutaecarpine. However, their role in the mechanism still need validation.
